Organism: Homo sapiens
Source: PhosphoSitePlus disease-associated sites

Proteins with increased modification (1):
- FLI1 (Fli-1 proto-oncogene, ETS transcription factor): T312-p increased; PMID 21321929

Disease: scleroderma
